Relations of Homo sapiens L-threonine in Recon X, through Pathway Commons
These relations were computed from reaction records, so a cited paper may support only one of the underlying steps.

L-threonine is produced from Apotransferrin [PMID 17466261]; O-phosphonato-L-homoserine(2-); Prothrombin [PMID 17466261]; apo-[acyl-carrier protein] [PMID 17466261].
L-threonine is used to produce 2-oxobutanoate [PMID 12361482]; Apotransferrin [PMID 911815, 10049700, 10574970, 11389679, 11557028, 11564694 and 4 more]; Prothrombin [PMID 911815, 10049700, 10574970, 11389679, 11557028, 11564694 and 4 more]; adenosine 5'-monophosphate [PMID 911815, 1874447, 1998498, 2176490, 2785919, 3170595 and 23 more]; ammonium [PMID 12361482]; apo-[acyl-carrier protein] [PMID 911815, 10049700, 10574970, 11389679, 11557028, 11564694 and 4 more]; thioredoxin dithiol [PMID 1874447, 1998498, 2176490, 2785919, 3170595, 10591208 and 8 more].
L-threonine reacts with L-alanine [PMID 911815, 1874447, 1998498, 2176490, 2785919, 3170595 and 23 more]; L-argininium(1+) [PMID 911815, 8602861, 8661012, 10049700, 10395894, 10574970 and 15 more]; L-asparagine [PMID 911815, 1874447, 1998498, 2176490, 2785919, 3170595 and 23 more]; L-aspartate(1-) [PMID 911815, 1874447, 1998498, 2176490, 2785919, 3170595 and 23 more]; L-cysteine [PMID 911815, 1874447, 1998498, 2176490, 2785919, 3170595 and 23 more]; L-glutamate(1-) [PMID 911815, 1874447, 1998498, 2176490, 2785919, 3170595 and 23 more]; L-glutamine [PMID 911815, 1874447, 1998498, 2176490, 2785919, 3170595 and 23 more]; L-histidine [PMID 911815, 1874447, 1998498, 2176490, 2785919, 3170595 and 23 more]; L-isoleucine [PMID 911815, 1874447, 1998498, 2176490, 2785919, 3170595 and 23 more]; L-leucine [PMID 911815, 1874447, 1998498, 2176490, 2785919, 3170595 and 23 more]; L-lysinium(1+) [PMID 911815, 1874447, 1998498, 2176490, 2785919, 3170595 and 23 more]; L-methionine [PMID 911815, 1874447, 1998498, 2176490, 2785919, 3170595 and 23 more]; L-phenylalanine [PMID 911815, 1874447, 1998498, 2176490, 2785919, 3170595 and 23 more]; L-proline [PMID 911815, 1874447, 1998498, 2176490, 2785919, 3170595 and 23 more]; L-serine [PMID 911815, 1874447, 1998498, 2176490, 2785919, 3170595 and 23 more]; L-tryptophan [PMID 911815, 1874447, 1998498, 2176490, 2785919, 3170595 and 23 more]; L-tyrosine [PMID 911815, 1874447, 1998498, 2176490, 2785919, 3170595 and 23 more]; L-valine [PMID 911815, 1874447, 1998498, 2176490, 2785919, 3170595 and 23 more]; glycine [PMID 911815, 1874447, 1998498, 2176490, 2785919, 3170595 and 23 more].